Pathway: L-methionine biosynthesis via de novo pathway
Organism: Escherichia coli O45:K1 (strain S88 / ExPEC)

Class: Amino-acid biosynthesis

Sub-pathway: L-methionine from L-homocysteine (MetE route)
Step 1 of 1: 5-methyltetrahydropteroyltriglutamate--homocysteine methyltransferase, gene metE (ECS88_4257), UniProt B7MH94, EC 2.1.1.14
  5-methyltetrahydropteroyltri-L-glutamate + L-homocysteine = tetrahydropteroyltri-L-glutamate + L-methionine [RHEA:21196]
  Cofactors: Zn(2+)
  Evidence for the pathway: by sequence model

Sub-pathway: O-succinyl-L-homoserine from L-homoserine
Step 1 of 1: Homoserine O-succinyltransferase, gene metAS (ECS88_4478), UniProt B7MIZ5, EC 2.3.1.46
  L-homoserine + succinyl-CoA = O-succinyl-L-homoserine + CoA [RHEA:22008]
  Location: Cytoplasm
  Evidence for the pathway: by sequence model
